RIB1 (SGD:S000000129)
Organism: Saccharomyces cerevisiae S288C
Type: Gene Ontology causal activity model

Annotated activities:
- RIB1 has cyclohydrolase activity [PMID 4555411]
- RIB1 acts in riboflavin biosynthetic process [PMID 4555411]
- RIB1 has zinc ion binding [PMID 30358795]
Other statements:
- RIB1 (located in cytoplasm) [PMID 14562095]
- RIB1 (located in nucleus) [PMID 14562095]